Chorismate synthase (gene AROC, UniProt Q4L6H0, HMDBP12879); also called CS, 5-enolpyruvylshikimate-3-phosphate phospholyase

Organism: Staphylococcus haemolyticus JCSC1435
EC: 4.2.3.5
Specific function: Catalyzes the anti-1,4-elimination of the C-3 phosphate and the C-6 proR hydrogen from 5-enolpyruvylshikimate-3-phosphate (EPSP) to yield chorismate, which is the branch point compound that serves as the starting substrate for the three terminal pathways of aromatic amino acid biosynthesis. This reaction introduces a second double bond into the aromatic ring system.
Domains: Chorismate_synt (PF01264)

Associated metabolites
D-Erythrose

Pathways
Biosynthesis of amino acids (map01230); Biosynthesis of secondary metabolites (map01110); chorismate biosynthesis; Phenylalanine, tyrosine and tryptophan biosynthesis (map00400)

Gene Ontology
Biological process: cellular amino acid biosynthetic process; aromatic amino acid family biosynthetic process; chorismate biosynthetic process
Molecular function: chorismate synthase activity

References
PMID 16237012